Promethazine
organism not stated, Comparative Toxicogenomics Database, MeSH D011398

Interactions in context:
- CYP2D6 protein results in increased metabolism of Promethazine (PMID 19814645)
- Promethazine binds to and results in decreased activity of HRH1 protein (PMID 12244568, 15265675, 19703484)
